3-Hexenol (cpd05400) in ModelSEED biochemistry

formula C6H12O, charge 0, mass 100.0; SMILES CC/C=C\CCO; InChIKey UFLHIIWVXFIJGU-ARJAWSKDSA-N

Synonyms: (3Z)-3-Hexen-1-ol; (3Z)-Hex-3-en-1-ol; (3Z)-hex-3-en-1-ol; (3Z)-hex-3-en-ol; (Z)-3-hexen-1-ol; (Z)-hex-3-en-1-ol; (Z)-hex-3-en-ol; 3-Hexen-1-ol

KEGG C08492; MetaCyc CIS-3-HEXENOL; ChEBI 28857

Formed in:
- NADPH + H+ + 3-Hexenal <=> NADP + 3-Hexenol (rxn19089, EC 1.1.1.-)
Consumed in:
- Acetyl-CoA + 3-Hexenol <=> CoA + (Z)-3-Hexen-1-ol acetate (rxn16473, EC 2.3.1.195)
- NAD + 3-Hexenol <=> NADH + H+ + 3-Hexenal (rxn19090)
- 3-Hexenol => 2 H+ + 3-Hexenal (rxn30783)
- NADP + H+ + 3-Hexenol <=> NADPH + hexanal (rxn35748, EC 1.1.1.71)
- NAD + H+ + 3-Hexenol <=> NADH + hexanal (rxn35749, EC 1.1.1.71)
- NADP + 3-Hexenol <=> NADPH + H+ + Leaf aldehyde (rxn35750, EC 1.1.1.71)
- NAD + 3-Hexenol <=> NADH + H+ + Leaf aldehyde (rxn35751, EC 1.1.1.71)
- GSH + 3-Hexenol <=> 3-(glutathion-S-yl)-hexan-1-ol (rxn44749)
- Benzoyl-CoA + 3-Hexenol <=> CoA + (3Z)-hex-3-en-1-yl benzoate (rxn55753)